Glycerol degradation via glycerol kinase pathway in Bradyrhizobium sp. (strain BTAi1 / ATCC BAA-1182)

Class: Polyol metabolism

Sub-pathway: sn-glycerol 3-phosphate from glycerol
Step 1 of 1: Glycerol kinase, gene glpK (BBta_7067), UniProt A5ES06, EC 2.7.1.30
  glycerol + ATP = sn-glycerol 3-phosphate + ADP + H(+) [RHEA:21644]
  Regulation: Inhibited by fructose 1,6-bisphosphate (FBP).
  Evidence for the pathway: by sequence model
